11H-14,15-EETA + H2O <=> 11,14,15-THETA
KEGG reaction R07045

## Equation
11H-14,15-EETA + H2O <=> 11,14,15-THETA

## Compounds
- H2O (C00001, H2O)
- 11H-14,15-EETA (C14813, C20H32O4)
- 11,14,15-THETA (C14814, C20H34O5)

## Substrate-product pairs
- 11H-14,15-EETA / 11,14,15-THETA (RC01184)

## Pathways
- Arachidonic acid metabolism (map00590)
- Metabolic pathways (map01100)

## Enzymes
- unspecific monooxygenase (EC 1.14.14.1)

## Orthologs
- cytochrome P450 family 2 subfamily J (CYP2J, K07418): human CYP2J2

## Comment
- CYP2J2/5/9
